MNXR170499: carnosic acid synthase

Reaction: 3 reduced [NADPH--hemoprotein reductase] + 3 O2 + 11-hydroxyferruginol = 3 oxidized [NADPH--hemoprotein reductase] + carnosate + 4 H2O
Not balanced or not checked.
Compounds:
- reduced [NADPH--hemoprotein reductase] (MNXM1090405; rheaG:11964)
- O2 (MNXM735438; chebi:15379), O2, charge 0, SMILES O=O
- 11-hydroxyferruginol (MNXM745645; chebi:138942), C20H30O2, charge 0, SMILES CC(C)C1=C(O)C(O)=C2C(=C1)CC[C@H]1C(C)(C)CCC[C@]21C
- oxidized [NADPH--hemoprotein reductase] (MNXM1090406; rheaG:11965)
- carnosate (MNXM726161; chebi:138943), C20H27O4, charge -1, SMILES CC(C)C1=CC2=C(C(O)=C1O)[C@@]1(C(=O)[O-])CCCC(C)(C)[C@@H]1CC2
- H2O (WATER; mnx:WATER), H2O, charge 0, SMILES [H]O[H]
EC numbers: 1.14.14.61 (carnosic acid synthase)

The same reaction in each source database:
- Rhea 55432: 11-hydroxyferruginol + 3 reduced [NADPH--hemoprotein reductase] + 3 O2 = carnosate + 3 oxidized [NADPH--hemoprotein reductase] + 4 H2O + 4 H(+)
